MNXR102549: B phosphoglucomutase

Reaction: beta-D-glucose 6-phosphate (MNXM1105856) = beta-D-glucose 1-phosphate (MNXM1106066)
Mass and charge balanced.
Compounds:
- beta-D-glucose 6-phosphate (MNXM1105856; chebi:58247), C6H11O9P, charge -2, SMILES O=P([O-])([O-])OC[C@H]1O[C@@H](O)[C@H](O)[C@@H](O)[C@@H]1O
- beta-D-glucose 1-phosphate (MNXM1106066; chebi:57684), C6H11O9P, charge -2, SMILES O=P([O-])([O-])O[C@@H]1O[C@H](CO)[C@@H](O)[C@H](O)[C@H]1O
EC numbers: 5.4.2.10 (phosphoglucosamine mutase); 5.4.2.6 (beta-phosphoglucomutase)

The same reaction in each source database:
- BiGG PGMT_B (B phosphoglucomutase): Beta D Glucose 1 phosphate C6H11O9P = Beta D glucose 6 phosphate C6H11O9P
- KEGG R02728 (beta-D-glucose 1-phosphate 1,6-phosphomutase): beta-D-Glucose 1-phosphate <=> beta-D-Glucose 6-phosphate
- MetaCyc BETA-PHOSPHOGLUCOMUTASE-RXN: beta-D-glucopyranose 1-phosphate <=> beta-D-glucose 6-phosphate
- Rhea 20113: beta-D-glucose 1-phosphate = beta-D-glucose 6-phosphate
- SABIO-RK 2618: beta-D-Glucose 1-phosphate = beta-D-Glucose 6-phosphate
- ModelSEED rxn01967 (beta-D-Glucose 1-phosphate 1,6-phosphomutase; R02728; b-phosphoglucomutase; beta-D-glucose 1,6-phosphomutase; beta-phosphoglucomutase): beta-D-Glucose 1-phosphate = beta-D-Glucose 6-phosphate
- VMH PGMT2: beta D-Glucose 1-phosphate => beta-D-glucose 6-phosphate
